MNXR178809: TRANS-RXNAVI-26433.ce.brachyexp.PSICOSE_PSICOSE

Reaction: Psicopyranose (MNXM1372105) [side 1] = Psicopyranose (MNXM1372105) [side 2]
Mass and charge balanced. Transport between compartments.
Compounds:
- Psicopyranose (MNXM1372105; chebi:187912), C6H12O6, charge 0, SMILES OCC1(O)OC[C@@H](O)[C@@H](O)[C@H]1O

The same reaction in each source database:
- ModelSEED rxn29484 (TRANS-RXNAVI-26433.ce.brachyexp.PSICOSE_PSICOSE): D-Psicose [outside] = D-Psicose [inside]
- VMH PSICS_Dtex: D-Psicose [extracellular] => D-Psicose [periplasm]
